Relations of Homo sapiens MIR4742 in Comparative Toxicogenomics Database, through Pathway Commons

MIR4742 is affected by Lactic Acid [PMID 30851411]; paraquat [PMID 25314302].